Structure and functions of telomeres
Multiple Actions of Telomerase Reverse Transcriptase in Cell Death Regulation. Anastasia I. Palamarchuk, et al. Biomedicines. 2023 Apr;11(4). PMC10136030, F1

Structure and functions of telomeres. Telomeres are protective structures on the ends of eukaryotic chromosomes. The terminal DNA represented by oligonucleotide repeats and forms a secondary structure of T- and D-loops in a complex with shelterin proteins TRF1, TRF2, Rap1, TIN2, TPP1 and POT1. Telomeres prevent the induction of DNA damage response through an activation of ataxia telangiectasia mutated (ATM) and ataxia telangiectasia and Rad3-related (ATR) signaling pathways that play a principal role in the maintenance of genome integrity. Since telomeric DNA shortens in every replication cycle, because of the inability of DNA polymerase to synthesize the lagging DNA strand from 5′-end, telomere elongation is performed by a special enzyme called telomerase. Structurally, telomerase appears to be a complex ribonucleoprotein, the core part of which consists of two parts: telomerase RNA component (TERC) and telomerase reverse transcriptase (TERT). Telomerase complex adds multiple oligonucleotide sequences (5′-TTAGGGn) to chromosome ends by reverse transcription of TERC template. Thus, telomerase activity facilitates evasion of cells from death mediated by critical telomere shortage during robust proliferation. The up arrow (red) means an increase.

Text mining of the figure suggests these Homo sapiens genes: TERT, TERC, POT1, TPP1, ATM, ATR
